# bZIP transcription factor complex, BATF3-JUND
Organism: Homo sapiens
Complex Portal accession: CPX-7102
Also called: BATF3-JUND transcription factor complex
Assembly: Heterodimer

Transcription factor complex which binds to a specific DNA consensus sequence to regulate transcription. The DNA recognition sequence depends on the composition of the bZIP dimer with the complex either binding to the preferred region of one of the partners or to a novel bZIP cognate site.

Properties: Dimerization is mediated by the basic leucine-zipper (bZIP) 60-80 amino acid domain, consisting of a highly conserved DNA binding basic region and a more diversified leucine zipper dimerization region. The latter domain adopts an alpha helical structure where leucine, or leucine-like, side chains line up on the same side of the helix and interact with the alpha helix of the leucine zipper of the other family member to enable dimer formation. DNA binding specificity appears to be linked to low-affinity binding sites which guide transcription factors to their cognate target sites.

Gene Ontology: regulation of transcription by RNA polymerase II (GO:0006357); nucleus (GO:0005634); RNA polymerase II transcription regulatory region sequence-specific DNA binding (GO:0000977); DNA-binding transcription factor activity, RNA polymerase II-specific (GO:0000981); RNA polymerase II transcription regulator complex (GO:0090575)

Components:
1. JUND (Transcription factor JunD, UniProt P17535), 1 copy
2. BATF3 (Basic leucine zipper transcriptional factor ATF-like 3, UniProt Q9NR55), 1 copy

Evidence: physical interaction evidence used in manual assertion (ECO:0000353); intact:EBI-10891978
References: PMID 28186491, PMID 23661758, PMID 20102225